MTQ1 (SGD:S000005007)
GO-CAM causal activity model. Organism: Saccharomyces cerevisiae S288C.

Annotated activities:
- MTQ1 has S-adenosylmethionine-dependent methyltransferase activity [direct assay: PMID 16321977]
- MTQ1 acts in translational readthrough [genetic interaction: PMID 16321977]
Other statements:
- MTQ1 (located in mitochondrion) [high throughput direct assay: PMID 14562095]